Curated chemical-gene interactions, Comparative Toxicogenomics Database
Organism: Mus musculus

The compound affects the expression of mRNA:
- Cd68, Nr1h3, Srebf1, Tnf (PMID 17327424)

The compound affects the activity of protein:
- Nfkb1, Nfkb2, Rel, Relb (PMID 17327424)

The compound results in decreased expression of mRNA:
- Fmo3, Por (PMID 17217560)

The compound results in increased expression of mRNA:
- Me1, Scd1 (PMID 17217560)

The compound affects the expression of protein:
- Insr (PMID 17327424)

The compound results in increased expression of protein:
- Slc2a4 (PMID 17327424)

Interactions in context:
- the compound promotes the reaction [INS1 protein affects the transport of Glucose] (PMID 17327424)
- the compound inhibits the reaction [TNF protein results in decreased expression of IRS1 mRNA] (PMID 17327424)
- the compound affects the expression of and affects the activity of RELA protein (PMID 17327424)
- the compound inhibits the reaction [TNF protein results in decreased expression of SLC2A4 mRNA] (PMID 17327424)

Compound: cis-9, trans-11-conjugated linoleic acid (MeSH C503589)
